Causal activity model. Organism: Danio rerio.

1. activity of phex [mutant phenotype: PMID 41013490]
   is causally upstream of or within odontogenesis [mutant phenotype: PMID 41013490]

Gene products: phex

Model: enabled by phex Drer